# Ccnd1 (cyclin D1)

Organism: Mus musculus
Source: TRRUST v2
Content: regulatory links found by sentence-based text mining and checked by hand

Activated targets (1):
- Cdkn2a (cyclin dependent kinase inhibitor 2A): PMID 23938323
